desmb (ZFIN:ZDB-GENE-061027-102)
Organism: Danio rerio
Type: Gene Ontology causal activity model

Annotated activities:
- desmb acts causally upstream of or within locomotory behavior [PMID 25866181]
- desmb acts causally upstream of or within skeletal muscle organ development [PMID 23440276]
- desmb acts causally upstream of or within muscle contraction [PMID 23440276]